One subsystem of iCN900, a genome-scale metabolic model of Clostridioides difficile 630: 18 reactions and 22 genes.

1. Valine transaminase, EC 2.6.1.42, 2.6.1.6
   2-Oxoglutarate + L-Valine → 3-Methyl-2-oxobutanoate + L-Glutamate  (cytosol)
   Genes: pabC [CD630_14470]
   Rhea 24813, 24816; KEGG R01214; MetaNetX MNXR96230

2. 2-isopropylmalate synthase, EC 2.3.3.13
   3-Methyl-2-oxobutanoate + Acetyl-CoA + H2O → 3-Carboxy-3-hydroxy-4-methylpentanoate + CoA + H+  (cytosol)
   Genes: leuA [CD630_09890]
   Rhea 21527, 21525; KEGG R01213; MetaNetX MNXR100879

3. 2-isopropylmalate hydratase, EC 4.2.1.33
   3-Carboxy-3-hydroxy-4-methylpentanoate → 2-Isopropylmaleate + H2O  (cytosol)
   Genes: leuC [CD630_09900] and leuD [CD630_09910]
   Rhea 16293, 16295; KEGG R03968; MetaNetX MNXR100826

4. 3-isopropylmalate dehydratase, EC 4.2.1.33
   2-Isopropylmaleate + H2O → 3-Carboxy-2-hydroxy-4-methylpentanoate  (cytosol)
   Genes: leuC [CD630_09900] and leuD [CD630_09910]
   Rhea 10679, 10677; KEGG R04001; MetaNetX MNXR100827

5. 3-isopropylmalate dehydrogenase, EC 1.1.1.85
   3-Carboxy-2-hydroxy-4-methylpentanoate + NAD+ → 3-Carboxy-4-methyl-2-oxopentanoate + H+ + NADH  (cytosol)
   Genes: leuB [CD630_09920] or icd [CD630_08340]
   Rhea 10894, 10893; KEGG R04426; MetaNetX MNXR100878

6. 2-Oxo-4-methyl-3-carboxypentanoate decarboxylation, EC 1.1.1.85
   3-Carboxy-4-methyl-2-oxopentanoate + H+ → 4-Methyl-2-oxopentanoate + CO2  (cytosol)
   Genes: leuB [CD630_09920] or icd [CD630_08340]
   Rhea 25078, 25080; KEGG R01652; MetaNetX MNXR102180

7. 3MOPDC_2
   3-Methyl-2-oxobutanoate + 3 H+ → 2 methylbutyraldehyde + CO2  (cytosol)
   Genes: CD630_19930

8. IBHH
   2 methylbutyraldehyde + NADH ⇌ H+ + Isobutanol + NAD+  (cytosol)
   Genes: adhE [CD630_03340] or CD630_30060

9. Valine-pyruvate aminotransferase, EC 2.6.1.66
   Pyruvate + L-Valine → 3-Methyl-2-oxobutanoate + L-Alanine  (cytosol)
   Genes: CD630_36640
   Rhea 22915, 22914; KEGG R01215; MetaNetX MNXR105217

10. MB2CFO
   FAD + 2-methylbutanoyl-CoA → Trans-2-Methylbut-2-enoyl-CoA + FADH2 + 4 H+  (cytosol)
   Genes: acdB [CD630_03990] or bcd2 [CD630_10540]

11. 2 Methylprop 2 enoyl CoA  2 Methylbut 2 enoyl CoA, EC 4.2.1.17
   Trans-2-Methylbut-2-enoyl-CoA + H2O → (S)-3-Hydroxy-2-methylbutyryl-CoA  (cytosol)
   Genes: crt1 [CD630_08000]
   Rhea 31120, 31122; KEGG R04204; MetaNetX MNXR97894

12. 3 hydroxyacyl CoA dehydrogenase  2 Methylacetoacetyl CoA, EC 1.1.1.35, 1.1.1.178
   (S)-3-Hydroxy-2-methylbutyryl-CoA + NAD+ → 2-Methyl-3-acetoacetyl-CoA + H+ + NADH  (cytosol)
   Genes: fabG [CD630_11820]
   Rhea 13281, 13284; KEGG R04203; MetaNetX MNXR100550

13. 2-Methylacetyl-CoA thiolase, EC 2.3.1.9, 2.3.1.16
   2-Methyl-3-acetoacetyl-CoA + CoA → Acetyl-CoA + Propanoyl-CoA  (cytosol)
   Genes: thlA1 [CD630_10590] or thlA2 [CD630_26760]
   Rhea 30719, 30720; KEGG R00927; MetaNetX MNXR95195

14. Methylmalonate semialdehyde dehydrogenase, EC 1.2.1.27
   2-Methyl-3-oxopropanoate + CoA + NAD+ ⇌ CO2 + NADH + Propanoyl-CoA  (cytosol)
   Genes: gapN [CD630_05800]
   KEGG R00922; MetaNetX MNXR101662

15. 2-Oxobutanoate formate lyase, EC 2.3.1.54
   2-Oxobutanoate + CoA ⇌ Formate + Propanoyl-CoA  (cytosol)
   Genes: plfB [CD630_07590] or pflD [CD630_11200] or pflD [CD630_32820]
   Rhea 28055, 28056; KEGG R06987; MetaNetX MNXR102135

16. 2-aceto-2-hydroxybutanoate synthase, EC 2.2.1.6
   2-Oxobutanoate + H+ + Pyruvate → (S)-2-Aceto-2-hydroxybutanoate + CO2  (cytosol)
   Genes: ilvB [CD630_15660]
   Rhea 27657, 27655; KEGG R08648; MetaNetX MNXR95260

17. Ketol-acid reductoisomerase (2-Acetolactate), EC 1.1.1.86
   (S)-2-Aceto-2-hydroxybutanoate + H+ + NADPH → (R)-2,3-Dihydroxy-3-methylpentanoate + NADP+  (cytosol)
   Genes: ilvC [CD630_15650]
   Rhea 13496, 13494; MetaNetX MNXR100902

18. Dihydroxy-acid dehydratase (2,3-dihydroxy-3-methylpentanoate), EC 4.2.1.9
   (R)-2,3-Dihydroxy-3-methylpentanoate → (S)-3-Methyl-2-oxopentanoate + H2O  (cytosol)
   Genes: ilvD [CD630_20140]
   Rhea 27694, 27696; KEGG R05070; MetaNetX MNXR97359

Genes: leuA, crt1, leuB, icd, fabG, CD630_19930, leuC, leuD, pabC, ilvD, CD630_36640, acdB, bcd2, ilvB, ilvC, thlA1, thlA2, adhE, CD630_30060, gapN, plfB, pflD

Subsystem: Valine, leucine and isoleucine metabolism